podxl2 (ZFIN:ZDB-GENE-030131-6241)
Organism: Danio rerio
Type: Gene Ontology causal activity model

Other statements:
- podxl2 (located in apical plasma membrane) [PMID 22079115]